Reaction: H2O + Cephaloridin <-> Substituted beta-amino acid (SABIO-RK)
MetaNetX Reaction: MNXR133337

Aeromonas hydrophila: beta-lactamase (EC 3.5.2.6), Q6X1Y9. Source: An overview of the kinetic parameters of class B beta-lactamases (PMID 8471035).
  Cephaloridin + H2O => Substituted beta-amino acid; rate law Michaelis-Menten; recombinant; pH 7, 30 °C; kcat/Km(Cephaloridin) 630 M^-1 s^-1, kcat 0.12 s^-1, Km(Cephaloridin) 0.00019 ± 8e-06 M
Bacillus cereus: beta-lactamase (EC 3.5.2.6), blm (P04190). Source: Analysis of the importance of the metallo-beta-lactamase active site loop in substrate binding and catalysis (PMID 12725860).
  H2O + Cephaloridin => Substituted beta-amino acid
  Cephaloridin + H2O => Substituted beta-amino acid
  values for mutant BcII delta IMP W64A, pH 7.5, 30.0 °C: Km(Cephaloridin) 0.00056 M, kcat(Cephaloridin) 57 s^-1, kcat/Km(Cephaloridin) 1e+05 M^-1 s^-1
  values for mutant BcII delta IMP, pH 7.5, 30.0 °C: Km(Cephaloridin) 4.7e-05 M, kcat(Cephaloridin) 156 s^-1, kcat/Km(Cephaloridin) 3.3e+06 M^-1 s^-1
  values for wildtype BcII, pH 7.5, 30.0 °C: kcat/Km(Cephaloridin) 3e+05 M^-1 s^-1
Bacillus cereus: beta-lactamase (EC 3.5.2.6), P14488. Source: An overview of the kinetic parameters of class B beta-lactamases (PMID 8471035).
  Cephaloridin + H2O => Substituted beta-amino acid; rate law Michaelis-Menten; pH 6, 30 °C; kcat 25 s^-1, Km(Cephaloridin) 0.00135 ± 0.00014 M, kcat/Km(Cephaloridin) 1.9e+05 M^-1 s^-1
Pseudomonas aeruginosa: beta-lactamase (EC 3.5.2.6), blaIMP-1 (Q79MP6). Source: Analysis of the importance of the metallo-beta-lactamase active site loop in substrate binding and catalysis (PMID 12725860).
  Cephaloridin + H2O => Substituted beta-amino acid
  Cephaloridin + H2O => Substituted beta-amino acid; rate law Michaelis-Menten; recombinant; pH 7.5, 30 °C; kcat/Km(Cephaloridin) 6.4e+06 M^-1 s^-1, Km(Cephaloridin) 5e-06 ± 1.6e-06 M, kcat 32 ± 5 s^-1
Stenotrophomonas maltophilia: beta-lactamase (EC 3.5.2.6), blaS (O51899). Source: An overview of the kinetic parameters of class B beta-lactamases (PMID 8471035).
  Cephaloridin + H2O => Substituted beta-amino acid; rate law Michaelis-Menten; pH 7, 35 °C; Km(Cephaloridin) 0.0003 ± 5e-05 M, kcat/Km(Cephaloridin) 9.3e+04 M^-1 s^-1, kcat 28 s^-1